Curated chemical-gene interactions, Comparative Toxicogenomics Database
Organism: Homo sapiens

The compound results in decreased activity of protein:
- CASP3 (PMID 16531423)
- CASP9 (PMID 15476743)

The compound results in decreased expression of protein:
- CASP3 (PMID 29990575)

Interactions in context:
- the compound inhibits the reaction [rubimaillin results in increased cleavage of BID protein] (PMID 19716835)
- the compound affects the reaction [rubimaillin results in increased activity of CASP3 protein] (PMID 19716835)
- the compound inhibits the reaction [5-methylselenylmethyl-2'-deoxyuridine results in increased activity of CASP3 protein] (PMID 22002103)
- the compound inhibits the reaction [5-phenylselenylmethyl-2'-deoxyuridine results in increased activity of CASP3 protein] (PMID 22002103)
- the compound inhibits the reaction [[Cisplatin co-treated with FASLG protein] results in increased activity of CASP3 protein] (PMID 17574045)
- the compound inhibits the reaction [dioscin results in increased expression of CASP3 protein] (PMID 29990575)
- the compound inhibits the reaction [Etoposide results in increased activity of CASP3 protein] (PMID 18056177)
- the compound inhibits the reaction [Fungal Polysaccharides results in increased expression of CASP3 protein] (PMID 33421460)
- the compound inhibits the reaction [isoliquiritigenin results in increased cleavage of CASP3 protein] (PMID 23747687)
- the compound inhibits the reaction [methyl protodioscin results in increased expression of CASP3 protein] (PMID 31271762)
- the compound inhibits the reaction [Resveratrol results in increased cleavage of CASP3 protein] (PMID 24264887)
- the compound inhibits the reaction [titanium dioxide results in increased cleavage of CASP3 protein] (PMID 20362650)
- the compound inhibits the reaction [Etoposide results in increased activity of CASP7 protein] (PMID 18056177)
- the compound inhibits the reaction [rubimaillin results in increased activity of CASP7 protein] (PMID 19716835)
- the compound inhibits the reaction [[Cisplatin co-treated with FASLG protein] results in increased activity of CASP8 protein] (PMID 17574045)
- the compound inhibits the reaction [Diclofenac results in increased activity of CASP8 protein] (PMID 27313093)
- the compound inhibits the reaction [rubimaillin results in increased activity of CASP8 protein] (PMID 19716835)
- the compound inhibits the reaction [[TNF protein co-treated with Diclofenac] results in increased activity of CASP8 protein] (PMID 27313093)
- the compound affects the reaction [rubimaillin results in increased activity of CASP9 protein] (PMID 19716835)
- the compound inhibits the reaction [antibiotic G 418 results in increased activity of CASP9 protein] (PMID 15241557)
- the compound inhibits the reaction [Bortezomib results in increased cleavage of and results in increased activity of CASP9 protein] (PMID 18723477)
- the compound inhibits the reaction [[Cisplatin co-treated with FASLG protein] results in increased activity of CASP9 protein] (PMID 17574045)
- the compound inhibits the reaction [danthron results in increased activity of CASP9 protein] (PMID 21126053)
- the compound inhibits the reaction [Diclofenac results in increased activity of CASP9 protein] (PMID 27313093)
- the compound inhibits the reaction [diepoxybutane results in increased activity of CASP9 protein] (PMID 14998682)
- the compound inhibits the reaction [Fungal Polysaccharides results in increased expression of CASP9 protein] (PMID 33421460)
- the compound inhibits the reaction [Irinotecan results in increased activity of CASP9 protein] (PMID 22898888)
- the compound inhibits the reaction [methyl protodioscin results in increased expression of CASP9 protein] (PMID 31271762)
- the compound inhibits the reaction [[TNF protein co-treated with Diclofenac] results in increased activity of CASP9 protein] (PMID 27313093)
- [the compound results in decreased activity of CASP9 protein] affects the reaction [SOD2 protein results in decreased susceptibility to Doxorubicin] (PMID 18594523)
- [the compound results in decreased activity of CASP9 protein] affects the reaction [SOD2 protein results in decreased susceptibility to Paclitaxel] (PMID 18594523)
- [the compound results in decreased activity of CASP9 protein] which results in decreased susceptibility to 10-methoxy-2,2-dimethyl-2,6-dihydropyrano(3,2-c)quinolin-5-one (PMID 20833157)
- [the compound results in decreased activity of CASP9 protein] which results in decreased susceptibility to 1-(3',4',5'-trimethoxyphenyl)-3-(3'',4''-dimethoxy-2'-hydroxyphenyl)propane (PMID 20674558)
- [the compound results in decreased activity of CASP9 protein] which results in decreased susceptibility to Doxorubicin (PMID 18594523)
- [the compound results in decreased activity of CASP9 protein] which results in decreased susceptibility to methyl antcinate A (PMID 20557081)
- [the compound results in decreased activity of CASP9 protein] which results in decreased susceptibility to Paclitaxel (PMID 18594523)
- [the compound results in decreased activity of CASP9 protein] which results in decreased susceptibility to TNFSF10 protein (PMID 23711929)
- the compound inhibits the reaction [isoliquiritigenin results in increased cleavage of PARP1 protein] (PMID 23747687)
- the compound inhibits the reaction [Resveratrol results in increased cleavage of PARP1 protein] (PMID 24264887)
- the compound inhibits the reaction [rubimaillin results in increased degradation of PARP1 protein] (PMID 19716835)
- the compound inhibits the reaction [[Valproic Acid co-treated with Decitabine] results in increased susceptibility to TNFSF10 protein] (PMID 21771726)
- the compound results in decreased susceptibility to [Genistein co-treated with TNFSF10 protein] (PMID 19497411)

Effects on cell and tissue processes:
- the compound inhibits the reaction [Rotenone results in increased apoptotic DNA fragmentation], in Neurons, Cell Line (PMID 15280438)
- benzyloxycarbonyl-isoleucyl-glutamyl-threonyl-aspartic acid fluoromethyl ketone promotes the reaction [the compound inhibits the reaction [Aminolevulinic Acid analog results in increased apoptotic process]], in Mouth, Cell Line, Tumor (PMID 21138480)
- the compound affects the reaction [[Oxaliplatin co-treated with Ursodeoxycholic Acid] results in increased apoptotic process], in Hep G2 Cells (PMID 19728331)
- the compound affects the reaction [SM-1 compound results in increased apoptotic process], in A549 Cells (PMID 27488460)
- the compound affects the reaction [SM-1 compound results in increased apoptotic process], in Hep G2 Cells (PMID 27488460)
- the compound inhibits the reaction [5-methylselenylmethyl-2'-deoxyuridine results in increased apoptotic process], in HL-60 Cells (PMID 22002103)
- the compound inhibits the reaction [5-phenylselenylmethyl-2'-deoxyuridine results in increased apoptotic process], in HL-60 Cells (PMID 22002103)
- the compound inhibits the reaction [Aminolevulinic Acid analog results in increased apoptotic process], in Mouth, Cell Line, Tumor (PMID 21138480)
- the compound inhibits the reaction [[Amiodarone co-treated with TNFSF10] results in increased apoptotic process], in Neuroglia, Cell Line, Tumor (PMID 21292685)
- the compound inhibits the reaction [[Arsenic Trioxide co-treated with phytosphingosine] results in increased apoptotic process], in U937 Cells (PMID 17237268)
- the compound inhibits the reaction [Arsenic Trioxide promotes the reaction [Ethacrynic Acid results in increased apoptotic process]], in HL-60 Cells (PMID 23082001)
- the compound inhibits the reaction [Asbestos, Serpentine results in increased apoptotic process], in Lung, Cell Line, Tumor (PMID 18300051)
- the compound inhibits the reaction [catechol results in increased apoptotic process], in K562 Cells (PMID 23776099)
- the compound inhibits the reaction [Celecoxib results in increased apoptotic process], in HeLa Cells (PMID 15197583)
- the compound inhibits the reaction [Celecoxib results in increased apoptotic process], in Cervix Uteri, Cell Line, Tumor (PMID 15197583)
- the compound inhibits the reaction [Cocaine results in increased apoptotic process], in Coronary Vessels, Endothelial Cells, Cells, Cultured (PMID 10774788)
- the compound inhibits the reaction [Docetaxel results in increased apoptotic process], in Skin, Cell Line, Tumor (PMID 17308071)
- the compound inhibits the reaction [Flavonols results in increased apoptotic process], in U937 Cells (PMID 28235426)
- the compound inhibits the reaction [Flavonols results in increased apoptotic process], in Blood, Cell Line, Tumor (PMID 28235426)
- the compound inhibits the reaction [Gemcitabine results in increased apoptotic process], in Lung, Cell Line, Tumor (PMID 15476743)
- the compound inhibits the reaction [[Glucose deficiency co-treated with Acetylcysteine] results in increased apoptotic process], in Lung, Cell Line, Tumor (PMID 17309078)
- the compound inhibits the reaction [[Glucose deficiency co-treated with CAT] results in increased apoptotic process], in Lung, Cell Line, Tumor (PMID 17309078)
- the compound inhibits the reaction [[Glucose deficiency co-treated with Tetradecanoylphorbol Acetate] results in increased apoptotic process], in Lung, Cell Line, Tumor (PMID 17309078)
- the compound inhibits the reaction [hydroquinone results in increased apoptotic process], in K562 Cells (PMID 23776099)
- the compound inhibits the reaction [hydroxyhydroquinone results in increased apoptotic process], in K562 Cells (PMID 23776099)
- the compound inhibits the reaction [Luteolin results in increased apoptotic process], in Lung, Cell Line, Tumor (PMID 27474067)
- the compound inhibits the reaction [Mitomycin results in increased apoptotic process], in Breast, Cell Line, Tumor (PMID 12181741)
- the compound inhibits the reaction [Organometallic Compounds results in increased apoptotic process], in HL-60 Cells (PMID 18760261)
- the compound inhibits the reaction [[Pemetrexed co-treated with Cisplatin] results in increased apoptotic process], in Epithelium, Cell Line, Tumor (PMID 19351772)
- the compound inhibits the reaction [Phenol results in increased apoptotic process], in K562 Cells (PMID 23776099)
- the compound inhibits the reaction [[Quercetin results in increased susceptibility to TNFSF10 protein] which results in increased apoptotic process], in B-Lymphocytes, Cell Line, Tumor (PMID 21933852)
- the compound inhibits the reaction [Resveratrol results in increased apoptotic process], in Nasopharynx, Tumor Cells, Cultured (PMID 24264887)
- the compound inhibits the reaction [Rotenone results in increased apoptotic process], in Neurons, Cell Line (PMID 15280438)
- the compound inhibits the reaction [Tretinoin results in increased apoptotic process], in B-Lymphocytes, Tumor Cells, Cultured (PMID 12431242)
- the compound inhibits the reaction [Ursodeoxycholic Acid promotes the reaction [Irinotecan results in increased apoptotic process]], in HT29 Cells (PMID 16432164)
- the compound inhibits the reaction [Ursodeoxycholic Acid results in increased apoptotic process], in Stomach, Cell Line, Tumor (PMID 21362627)
- the compound promotes the reaction [benzyloxycarbonyl-isoleucyl-glutamyl-threonyl-aspartic acid fluoromethyl ketone inhibits the reaction [Aminolevulinic Acid analog results in increased apoptotic process]], in Mouth, Cell Line, Tumor (PMID 21138480)
- [the compound results in decreased activity of CASP9 protein] inhibits the reaction [bisphenol A diglycidyl ether results in increased apoptotic process], in Jurkat Cells (PMID 11879183)
- the compound inhibits the reaction [nilotinib results in increased cell death], in Ovary, Cell Line, Tumor (PMID 26549707)
- the compound inhibits the reaction [Cadmium Compounds results in decreased cell population proliferation], in Esophagus, Cell Line, Tumor (PMID 25684395)
- the compound inhibits the reaction [Cantharidin results in decreased cell population proliferation], in Skin, Cell Line, Tumor (PMID 27113412)
- the compound inhibits the reaction [demethoxyfumitremorgin C results in decreased cell population proliferation], in Prostate, Cell Line, Tumor (PMID 28359723)
- the compound inhibits the reaction [Edaravone analog results in decreased cell population proliferation], in Esophagus, Cell Line, Tumor (PMID 25684395)
- the compound inhibits the reaction [salicyl hydrazide analog results in decreased cell population proliferation], in Esophagus, Cell Line, Tumor (PMID 25684395)
- the compound inhibits the reaction [3-(2-hydroxy-4-(1,1-dimethylheptyl)phenyl)-4-(3-hydroxypropyl)cyclohexanol results in decreased cellular metabolic process], in Muscles, Cell Line, Tumor (PMID 33174160)
- the compound inhibits the reaction [Glycyrrhizic Acid results in decreased cellular metabolic process], in Cervix Uteri, Cell Line, Tumor (PMID 35844403)
- the compound inhibits the reaction [mephedrone results in decreased cellular metabolic process], in Neurons, Cell Line, Tumor (PMID 32382956)
- the compound inhibits the reaction [[[Dimethyl Sulfoxide results in increased hepatocyte differentiation] which results in decreased susceptibility to Diclofenac] affects the reaction [Diclofenac results in increased activity of CASP8 protein]], in Hepatocytes, Cell Line (PMID 27313093)
- the compound inhibits the reaction [[[Dimethyl Sulfoxide results in increased hepatocyte differentiation] which results in decreased susceptibility to Diclofenac] affects the reaction [[TNF protein co-treated with Diclofenac] results in increased activity of CASP8 protein]], in Hepatocytes, Cell Line (PMID 27313093)
- the compound inhibits the reaction [TNF protein inhibits the reaction [[[Dimethyl Sulfoxide results in increased hepatocyte differentiation] which results in decreased susceptibility to Diclofenac] inhibits the reaction [Diclofenac results in increased activity of CASP8 protein]]], in Hepatocytes, Cell Line (PMID 27313093)
- the compound inhibits the reaction [casticin results in increased negative regulation of cell population proliferation], in Mouth, Cell Line, Tumor (PMID 29098808)
- the compound inhibits the reaction [Curcumin results in increased negative regulation of cell population proliferation], in Skin, Melanocytes, Cell Line, Tumor (PMID 34994998)
- the compound inhibits the reaction [Camptothecin results in increased negative regulation of mitotic cell cycle], in Prostate, Cell Line, Tumor (PMID 30885713)
- MAD2L1 protein affects the reaction [the compound inhibits the reaction [Camptothecin results in increased negative regulation of mitotic cell cycle]], in Prostate, Cell Line, Tumor (PMID 30885713)
- the compound inhibits the reaction [2,3-dihydroquinolin-4(1H)-one analog results in increased positive regulation of apoptotic process], in HL-60 Cells (PMID 32109484)
- the compound inhibits the reaction [3-bromoacetylamino benzoic acid ethyl ester results in increased positive regulation of apoptotic process], in Precursor Cells, T-Lymphoid, Cell Line, Tumor (PMID 11077052)
- the compound inhibits the reaction [Coal Ash results in increased positive regulation of apoptotic process], in A549 Cells (PMID 26039747)
- the compound inhibits the reaction [dioscin results in increased positive regulation of apoptotic process], in Hep G2 Cells (PMID 29990575)
- the compound inhibits the reaction [Plant Extracts results in increased positive regulation of apoptotic process], in K562 Cells (PMID 24534064)
- the compound inhibits the reaction [platycodin D results in increased positive regulation of apoptotic process], in Hep G2 Cells (PMID 24048756)
- the compound inhibits the reaction [Vanadium results in increased positive regulation of apoptotic process], in A549 Cells (PMID 26039747)
- the compound inhibits the reaction [3-bromoacetylamino benzoic acid ethyl ester results in increased positive regulation of cell death], in MCF-7 Cells (PMID 11077052)
- the compound inhibits the reaction [Bortezomib results in decreased regulation of mitochondrial membrane potential], in Plasma Cells, Cell Line, Tumor (PMID 18723477)

Compound: benzyloxycarbonyl-leucyl-glutamyl-histidyl-aspartic acid fluoromethyl ketone (MeSH C403754)
